Phthalocyanine
KEGG compound C14077
Also called: 29H,31H-Phthalocyanine; Pigment blue 16

Properties
Formula: C32H18N8
Exact mass: 514.1654
Mol weight: 514.54

Cross-references
CAS: 574-93-6
PubChem: 854314
NIKKAJI: J34.511C
